Wang1996_Synaptic_Inhibition_Two_Neuron (BioModels BIOMD0000000302)

Organism: Rattus norvegicus
Publication: PMID 8815919
Annotated as: GO:0051932

This is a model of one presynaptic and one postsynaptic cell, as described in the article:
Gamma oscillation by synaptic inhibition in a hippocampal interneuronal network model.
Wang XJ, Buzsáki G. J Neurosci. 1996 Oct 15;16(20):6402-13. PMID:8815919;
Abstract:
Fast neuronal oscillations (gamma, 20-80 Hz) have been observed in the neocortex and hippocampus during behavioral arousal. Using computer simulations, we investigated the hypothesis that such rhythmic activity can emerge in a random network of interconnected GABAergic fast-spiking interneurons. Specific conditions for the population synchronization, on properties of single cells and the circuit, were identified. These include the following: (1) that the amplitude of spike afterhyperpolarization be above the GABAA synaptic reversal potential; (2) that the ratio between the synaptic decay time constant and the oscillation period be sufficiently large; (3) that the effects of heterogeneities be modest because of a steep frequency-current relationship of fast-spiking neurons. Furthermore, using a population coherence measure, based on coincident firings of neural pairs, it is demonstrated that large-scale network synchronization requires a critical (minimal) average number of synaptic contacts per cell, which is not sensitive to the network size. By changing the GABAA synaptic maximal conductance, synaptic decay time constant, or the mean external excitatory drive to the network, the neuronal firing frequencies were gradually and monotonically varied. By contrast, the network synchronization was found to be high only within a frequency band coinciding with the gamma (20-80 Hz) range. We conclude that the GABAA synaptic transmission provides a suitable mechanism for synchronized gamma oscillations in a sparsely connected network of fast-spiking interneurons. In turn, the interneuronal network can presumably maintain subthreshold oscillations in principal cell populations and serve to synchronize discharges of spatially distributed neurons.
The presynaptic and postsynaptic cell have identical parameters and the variables in each cell are identified by using _pre or _post as a postfix to their names. The presynaptic cell influences the postsynaptic one via the synapse (variables and parameters: I_syn, E_syn, g_syn, F, theta_syn, alpha, beta). The applied current to the presynaptic cell, I_app_pre, is set to 2 microA/cm2 for 10 ms as in figure 1C of the article. The dependence of the postsynaptic cell on directly applied current can be investigated in isolation by setting I_app_pre to 0 and altering I_app_post.
Originally created by libAntimony v1.4 (using libSBML 3.4.1)

Compartments: pre_synaptic_cell (size 1) FMA:62493, FMA:54527; post_synaptic_cell (size 1) FMA:62493, FMA:54527

Rules and equations
- tau_0 = Cm / gL
- I_Na_post = gNa * m_inf_post^3 * h_post * (V_post - E_Na)
- m_inf_post = alpha_m_post / (alpha_m_post + beta_m_post)
- d(h_post)/dt = phi * (alpha_h_post * (1 - h_post) - beta_h_post * h_post)
- d(V_post)/dt = (I_app_post - (I_Na_post + I_K_post + I_L_post + I_syn)) / Cm
- alpha_m_post = (-0.1) * (V_post + 35) / (exp((-0.1) * (V_post + 35)) - 1)
- beta_m_post = 4 * exp((-(V_post + 60)) / 18)
- alpha_h_post = 0.07 * exp((-(V_post + 58)) / 20)
- beta_h_post = 1 / (exp((-0.1) * (V_post + 28)) + 1)
- I_K_post = gK * n_post^4 * (V_post - E_K)
- d(n_post)/dt = phi * (alpha_n_post * (1 - n_post) - beta_n_post * n_post)
- alpha_n_post = (-0.01) * (V_post + 34) / (exp((-0.1) * (V_post + 34)) - 1)
- beta_n_post = 0.125 * exp((-(V_post + 44)) / 80)
- I_L_post = gL * (V_post - E_L)
- I_syn = g_syn * s * (V_post - E_syn)
- d(s)/dt = alpha * F * (1 - s) - beta * s
- F = 1 / (1 + exp((-(V_pre - theta_syn)) / 2))
- d(V_pre)/dt = (I_app_pre - (I_Na_pre + I_K_pre + I_L_pre)) / Cm
- I_app_pre = {2 if time >= 10 and time <= 20; otherwise 0}
- I_Na_pre = gNa * m_inf_pre^3 * h_pre * (V_pre - E_Na)
- m_inf_pre = alpha_m_pre / (alpha_m_pre + beta_m_pre)
- d(h_pre)/dt = phi * (alpha_h_pre * (1 - h_pre) - beta_h_pre * h_pre)
- d(n_pre)/dt = phi * (alpha_n_pre * (1 - n_pre) - beta_n_pre * n_pre)
- alpha_n_pre = (-0.01) * (V_pre + 34) / (exp((-0.1) * (V_pre + 34)) - 1)
- beta_n_pre = 0.125 * exp((-(V_pre + 44)) / 80)
- alpha_h_pre = 0.07 * exp((-(V_pre + 58)) / 20)
- beta_h_pre = 1 / (exp((-0.1) * (V_pre + 28)) + 1)
- alpha_m_pre = (-0.1) * (V_pre + 35) / (exp((-0.1) * (V_pre + 35)) - 1)
- beta_m_pre = 4 * exp((-(V_pre + 60)) / 18)
- I_K_pre = gK * n_pre^4 * (V_pre - E_K)
- I_L_pre = gL * (V_pre - E_L)

Parameters
Cm = 1 uF per cm2; gL = 0.1 mS per cm2; gK = 9 mS per cm2; gNa = 35 mS per cm2; E_K = -90 mV; E_L = -65 mV; E_Na = 55 mV; phi = 5; I_app_post = 0 microA per cm2; h_post; V_post = -64 mV; n_post
g_syn = 0.1 mS per cm2; s; E_syn = -75 mV; alpha = 12 per ms; beta = 0.1 per ms; V_pre = -64 mV; theta_syn = 0 mV; h_pre; n_pre

Initial assignments
- h_post = alpha_h_post / (beta_h_post + alpha_h_post)
- n_post = alpha_n_post / (beta_n_post + alpha_n_post)
- s = alpha * F / (beta + alpha * F)
- h_pre = alpha_h_pre / (beta_h_pre + alpha_h_pre)
- n_pre = alpha_n_pre / (beta_n_pre + alpha_n_pre)